# The L-Alanine Exporter (AlaE) Family (TC 2.A.104)

Transporter Classification Database family. Class 2: Electrochemical Potential-driven Transporters; subclass 2.A: Porters (uniporters, symporters, antiporters). Superfamily: Transporter-Opsin-G protein-coupled receptor (TOG) Superfamily. 5 transport systems.

2.A.104.1.1  The L-alanine exporter, AlaE (YgaW) of 149 aas and 4 TMSs. (In the DUF1144 or PF06610 superfamily) (Hori et al., 2011). Two charged residues are essential for it's efflux activity (Kim et al. 2016). AlaE is the physiologically most relevant exporter for L-alanine in E. coli. AlaE forms homo-oligomers, and the GxxxG motif in the TMS4 region plays an essential role in AlaE activity but not in AlaE oligomer formation (Ihara et al. 2022).
  Example: AlaE of E. coli (A8ANM6) [Bacteria]
  Substrates: alanine
  Protein: alaE (A8ANM6) - L-alanine exporter AlaE - Citrobacter koseri (strain ATCC BAA-895 / CDC 4225-83 / SGSC4696) - 4 TMS - Cell inner membrane / Multi-pass membrane protein

2.A.104.1.2  AlaE homologue of 149aas and 4 TMSs. There is a duplicated 2 TMS repeat unit, and immediately following both TMSs 2 and 4, there is a conserved motif, RPYG-W found in both halves of the protein at residue numbers 55 and 122 respectively. Thus, AlaE homologues arose by an intergenic duplication event.
  Example: AlaE homologue of Pelagibacterium halotolerans (G4R961) [Proteobacteria]
  Protein: G4R961 - Putative uncharacterized protein - Pelagibacterium halotolerans (strain JCM 15775 / CGMCC 1.7692 / B2) - 4 TMS

2.A.104.2.1  Hypothetical protein (77aas; 2 TMSs). Resembles residues 72-149 (second half) of AlaE. Could be a fragment of the full length protein.
  Example: HP of an uncultured crenarchaeote (H5SVY7) [Archaea]
  Protein: H5SVY7 - Putative uncharacterized protein - uncultured crenarchaeote - 2 TMS

2.A.104.3.1  AlaE homologue of 159 aas and 3 or 4 TMSs (KKS95321.1)
  Example: AlaE of Parcubacteria (Giovannonibacteria) bacterium (KKS95321.1) [Giovannonibacteria]
  Substrates: L-alanine
  Protein: KKT62224 - KKT62224.1 hypothetical protein UW55_C0015G0012 - Candidatus Giovannonibacteria bacterium GW2011_GWA2_44_26 - 3 TMS

2.A.104.3.2  AlaE homologue of 150 aas and 4 TMSs (KKP64473.1).
  Example: AlaE of Parcubacteria (Nomurabacteria) bacterium GW2011_GWF2_35_12 (KKP64473.1) [Paracubacteria]
  Substrates: L-alanine
  Protein: KKP64473.1 - hypothetical protein UR62_C0012G0008 - Candidatus Nomurabacteria bacterium GW2011_GWF2_35_12 - 4 TMS